Curated chemical-gene interactions, Comparative Toxicogenomics Database
Organism: Cynoglossus semilaevis

Interactions in context:
- [the compound co-treated with Lipopolysaccharides] results in increased expression of IKZF1 mRNA (PMID 21069465)
- [the compound co-treated with Lipopolysaccharides] results in increased expression of IL1B mRNA (PMID 21069465)
- [the compound co-treated with Lipopolysaccharides] results in increased expression of TNF mRNA (PMID 21069465)

Compound: lipoteichoic acid (MeSH C009900)
